(Araf)70(Galf)30-Rha-GlcNAc-P-P-C50 (cpd23218) in ModelSEED biochemistry

formula C484H786NO358P2, charge -3, mass 12409.272; SMILES C/C=C(/C)CC/C=C(/C)CC/C=C(/C)CC/C=C(/C)CC/C=C(/C)CC/C=C(/C)CC/C=C(/C)CC/C=C(/C)CC/C=C(\C)CC/C=C(\C)COP(=O)([O-])OP(=O)([O-])O[C@@H]1O[C@H](CO)[C@@H](O[C@@H]2O[C@@H](C)[C@H](O[C@@H]3OC([C@@H](CO)O[C@@H]4OC([C@H](O)CO[C@@H]5OC([C@@H](CO)O[C@@H]6OC([C@@H](CO[C@@H]7OC([C@@H](CO)O[C@@H]8OC([C@@H](CO[C@@H]9OC([C@@H](CO)O[C@@H]%10OC([C@@H](CO[C@@H]%11OC([C@@H](CO)O[C@@H]%12OC([C@H](O)CO[C@@H]%13OC([C@@H](CO)OC%14=C([O-])[C@@H](O)C([C@H](O)CO[C@@H]%15OC([C@@H](CO)O[C@@H]%16OC([C@H](O)CO[C@@H]%17OC([C@@H](CO)O[C@@H]%18OC([C@H](O)CO[C@@H]%19OC([C@@H](CO)O[C@@H]%20OC([C@H](O)CO[C@@H]%21OC([C@@H](CO)O[C@@H]%22OC([C@H](O)CO[C@@H]%23OC([C@@H](CO)O[C@@H]%24OC([C@H](O)CO[C@@H]%25OC([C@@H](CO)O[C@@H]%26OC([C@H](O)CO[C@@H]%27OC([C@@H](CO)O[C@@H]%28OC([C@H](O)CO[C@@H]%29OC([C@@H](CO)O[C@@H]%30OC([C@H](O)CO[C@@H]%31OC([C@@H](CO)O[C@@H]%32OC([C@H](O)CO)[C@H](O)[C@H]%32O)[C@H](O)[C@H]%31O)[C@H](O)[C@H]%30O)[C@H](O)[C@H]%29O)[C@H](O)[C@H]%28O)[C@H](O)[C@H]%27O)[C@H](O)[C@H]%26O)[C@H](O)[C@H]%25O)[C@H](O)[C@H]%24O)[C@H](O)[C@H]%23O)[C@H](O)[C@H]%22O)[C@H](O)[C@H]%21O)[C@H](O)[C@H]%20O)[C@H](O)[C@H]%19O)[C@H](O)[C@H]%18O)[C@H](O)[C@H]%17O)[C@H](O)[C@H]%16O)[C@H](O)[C@H]%15O)O%14)[C@H](O)[C@H]%13O)[C@H](O)[C@H]%12O)[C@H](O)[C@H]%11O)OC%11O[C@H](COC%12O[C@H](COC%13O[C@H](COC%14O[C@H](COC%15O[C@H](COC%16O[C@H](COC%17O[C@H](COC%18O[C@H](COC%19O[C@H](COC%20O[C@H](CO)[C@@H](O)[C@@H]%20O)[C@@H](O)[C@@H]%19O)[C@@H](O)[C@@H]%18O)[C@@H](O)[C@@H]%17O)[C@@H](O)[C@@H]%16O)[C@@H](O)[C@@H]%15O)[C@@H](O)[C@@H]%14O)[C@@H](O)[C@@H]%13O)[C@@H](O)[C@@H]%12O)[C@@H](O)[C@@H]%11O)[C@H](O)[C@H]%10O)[C@H](O)[C@H]9O)OC9O[C@H](COC%10O[C@H](COC%11O[C@H](COC%12O[C@H](COC%13O[C@H](COC%14O[C@H](COC%15O[C@H](COC%16O[C@H](COC%17O[C@H](COC%18O[C@H](COC%19O[C@H](CO)[C@@H](O)[C@@H]%19O)[C@@H](O)[C@@H]%18O)[C@@H](O)[C@@H]%17O)[C@@H](O)[C@@H]%16O)[C@@H](O)[C@@H]%15O)[C@@H](O)[C@@H]%14O)[C@@H](OC%14O[C@H](COC%15O[C@H](COC%16O[C@H](COC%17O[C@H](COC%18O[C@H](CO)[C@@H](O)[C@@H]%18O)[C@@H](O)[C@@H]%17O)[C@@H](OC%17O[C@H](COC%18O[C@H](COC%19O[C@H](CO)[C@@H](O)[C@@H]%19O)[C@@H](O)[C@@H]%18O)[C@@H](O)[C@@H]%17O)[C@@H]%16O)[C@@H](O)[C@@H]%15O)[C@@H](O)[C@@H]%14O)[C@@H]%13O)[C@@H](O)[C@@H]%12O)[C@@H](O)[C@@H]%11O)[C@@H](O)[C@@H]%10O)[C@@H](O)[C@@H]9O)[C@H](O)[C@H]8O)[C@H](O)[C@H]7O)OC7O[C@H](COC8O[C@H](COC9O[C@H](COC%10O[C@H](COC%11O[C@H](COC%12O[C@H](COC%13O[C@H](COC%14O[C@H](COC%15O[C@H](COC%16O[C@H](COC%17O[C@H](CO)[C@@H](O)[C@@H]%17O)[C@@H](O)[C@@H]%16O)[C@@H](O)[C@@H]%15O)[C@@H](O)[C@@H]%14O)[C@@H](O)[C@@H]%13O)[C@@H](O)[C@@H]%12O)[C@@H](OC%12O[C@H](COC%13O[C@H](COC%14O[C@H](COC%15O[C@H](COC%16O[C@H](CO)[C@@H](O)[C@@H]%16O)[C@@H](O)[C@@H]%15O)[C@@H](OC%15O[C@H](COC%16O[C@H](COC%17O[C@H](CO)[C@@H](O)[C@@H]%17O)[C@@H](O)[C@@H]%16O)[C@@H](O)[C@@H]%15O)[C@@H]%14O)[C@@H](O)[C@@H]%13O)[C@@H](O)[C@@H]%12O)[C@@H]%11O)[C@@H](O)[C@@H]%10O)[C@@H](O)[C@@H]9O)[C@@H](O)[C@@H]8O)[C@@H](O)[C@@H]7O)[C@H](O)[C@H]6O)[C@H](O)[C@H]5O)[C@H](O)[C@H]4O)[C@H](O)[C@H]3O)[C@@H](O)[C@H]2O)[C@H](O)[C@H]1NC(C)=O; InChIKey UZEOJZYKTMXPON-DQYIJOEDSA-K

Synonyms: (Araf)63(Galf)30-Rha-GlcNAc-P-P-C50; mycobacterial arabinogalactan containing alpha(1->3) and beta(1->2) arabinofuran linkages

MetaCyc CPD-12061

Formed in:
- 12 decaprenylphosphoryl-beta-D-arabinofuranose + (Araf)51(Galf)30-Rha-GlcNAc-P-P-C50 <=> 12 H+ + 12 Decaprenol phosphate + (Araf)70(Galf)30-Rha-GlcNAc-P-P-C50 (rxn60105)
Consumed in:
- 6 Decaprenol phosphate + (Araf)70(Galf)30-Rha-GlcNAc-P-P-C50 => 6 decaprenylphosphoryl-beta-D-arabinofuranose + mycobacterial arabinogalactan containing extended alpha(1->3) arabinofuran linkages (rxn21396)